# D-Tartaric acid
Organism: Homo sapiens

Receptors in cell-cell communication lists:
1. GIPR (Gastric inhibitory polypeptide receptor): listed by MetaLinksDB; metabolite binding; score 800